Level of organisation: Cellular
Cell type: hepatocyte
Organ: liver
Upstream events: Activation, PPARα
Downstream events: Increase, cell proliferation (hepatocytes)
Taxa (evidence): Rattus sp. ABTC 43906 (high), Mus sp. 09ZR5#43 (high)
Life stages: All life stages (high)
Sex: Mixed (high)

Name: Increase, Phenotypic enzyme activity
Key event 1170, AOP-Wiki

Part of:
- PPARα activation leading to hepatocellular adenomas and carcinomas in rodents (AOP 37, as key event)